Organism: Saccharomyces cerevisiae S288C
EC: 1.1.1.2
Copies in the complex: 4

Function:
NADP-dependent alcohol dehydrogenase with a broad substrate specificity.

Reactions catalysed:
L-Threonine + NAD => Hydrogen Ion + NADH + L-2-Amino-3-oxobutanoic acid

Enzyme or complex: threonine dehydrogenase (alcohol dehydrogenase subunit 2, ADH6, UniProt Q04894)